Organism: Homo sapiens
Source: DisGeNet, disease

Members (33):
- ADORA1, ALOX5, ATF3, C3, CCL2, CCL7, CXCL2, CXCR2, EDN1, FGF21, FOS, GABRA6, HSPD1, ICAM1, IGF1, IL11, IL1B, IL22, IL6, IL6ST, JUNB, MMP9, NGF, PLAT, PLAU, PLD1, S100A5, SERPINH1, SOD2, SPHK2, STAT3, TNFAIP6, XDH

Category: Embolic Infarction, Middle Cerebral Artery